alpha-(1,2-Dihydroxyethyl)-1,2,3,4-tetrahydro-7-hydroxy-9-methoxy-3,4-dioxocyclopenta[c][1]benzopyran-6-acetaldehyde (cpd20846) in ModelSEED biochemistry

formula C17H16O8, charge 0, mass 348.0; SMILES COc1cc(O)c(C(C=O)C(O)CO)c2oc(=O)c3c(c12)CCC3=O; InChIKey PRZJYJAOZVCBCB-UHFFFAOYSA-N

KEGG C19592

Formed in:
- 6-[2,3-Dihydroxy-1-(hydroxymethyl)propyl]-1,2-dihydro-7-hydroxy-9-methoxy-cyclopenta[c][1]benzopyran-3,4-dione => 2 H+ + alpha-(1,2-Dihydroxyethyl)-1,2,3,4-tetrahydro-7-hydroxy-9-methoxy-3,4-dioxocyclopenta[c][1]benzopyran-6-acetaldehyde (rxn16252)
Consumed in:
- alpha-(1,2-Dihydroxyethyl)-1,2,3,4-tetrahydro-7-hydroxy-9-methoxy-3,4-dioxocyclopenta[c][1]benzopyran-6-acetaldehyde => 2 H+ + Aflatoxin B1 dialdehyde (rxn16250)